BCHE
Organism: Homo sapiens

Complexes listed under this subunit:
BCHE x2 [PDB; PDB:6ez2, PDB:6emi, PDB:6esj, PDB:5dyy, PDB:6i2t, PDB:2wil, PDB:6rua, PDB:3o9m]